A compound

[Properties]
Formula: C66H57Cl2N8O23(R3)

Name of this compound: Teicoplanin A3
KEGG compound C15669
Also called: Teichomycin A3

[Comment]
Teicoplanin A3-1 (R3 = alpha-D-Mannose)
Teicoplanin A3-2 (R3 = H)

[Cross-references]
PubChem: 47204996
ChEBI: 80013
NIKKAJI: J2.795.745E
